Pathway figure: RI-CLPM Results of Physical Exercise, Internalizing Symptoms, and Learning Engagement
Paper: Longitudinal relationships among early adolescent physical exercise, internalizing symptoms, and learning engagement: exploring within-person dynamics and the role of gender differences. Bohang Wei, et al. Child Adolesc Psychiatry Ment Health. 2025;19(NA). PMC12482010, F2

Caption: RI-CLPM Results of Physical Exercise, Internalizing Symptoms, and Learning Engagement. Note: The coefficients in the figure are standardized pathway coefficients; RI represents random intercept; PE represents physical exercise; IS represents internalizing symptoms; LE represents learning engagement; *p < 0.05, **p < 0.01, ***p < 0.001
